Schematic model of the PL signaling pathway induced by auxin during AR formation in cucumber
Nitric Oxide Triggers Phosphatidic Acid Accumulation via Phospholipase D during Auxin-Induced Adventitious Root Formation in Cucumber. María Luciana Lanteri, et al. Plant Physiol. 2008 May;147(1):188-198. PMC2330318, Figure 7

Schematic model of the PL signaling pathway induced by auxin during AR formation in cucumber. NO acts downstream of auxin (IAA) to trigger PIP, PIP2, and PA accumulation. PLD is involved in PA formation induced by NO. PLD could be activated by PIP and PIP2 increases and/or by other NO-mediated pathways (see “Discussion” for details). PLD-derived PA induces AR formation. The solid arrow denotes the enzymatic pathway. Dashed arrows denote regulatory pathways. The question mark denotes a yet undescribed pathway for PLD activation in cucumber.
